Pathway figure: Canonical cAMP signalling pathway
Paper: Novel cAMP signalling paradigms: therapeutic implications for airway disease. Charlotte K Billington, et al. Br J Pharmacol. 2012 May;166(2):401-410. PMC3417475, Figure 1
Automatic matches of the figure's words to Homo sapiens gene names (unchecked): PRKACA, ADCY2, PRKAR2A, ADCY1, ADCY5, ADCY3, ADCY8, ATR, PRKACB, ADCY4, PRKACG, ADCY10, PRKAR2B, ADCY7, PRKAR1A, ADCY9, ADCY6, PRKAR1B

Caption: The canonical cAMP signalling pathway. Following the binding of agonist, a Gs-protein coupled receptor (GsPCR) such as the β2-adrenoceptor, or a Gi-protein coupled receptor (GiPCR); for example, muscarinic M2 Acetylcholine receptor undergoes a conformational change promoting the dissociation of the Gα subunit from the Gβγ dimer. Whereas the Gαi-protein has an inhibitory effect on AC, the Gαs-protein stimulates AC inducing it to catalyse the formation of cAMP from ATP. Binding of cAMP to PKA results in the release of the PKA catalytic subunits allowing them to phosphorylate a wide range of cellular targets, with the net result being bronchorelaxation (see text for further details).
